RHEA:29779: ABC-type methionine transporter

Enzyme classification: EC 7.4.2.11, ABC-type methionine transporter
Equation: L-methionine(out) + ATP + H2O = L-methionine(in) + ADP + phosphate + H(+)
Left side:
- L-methionine [L-methionine zwitterion] (outside): CHEBI:57844; formula C5H11NO2S, charge 0; SMILES CSCC[C@H]([NH3+])C(=O)[O-]
- ATP [ATP(4−)]: CHEBI:30616; formula C10H12N5O13P3, charge -4; SMILES Nc1ncnc2c1ncn2[C@@H]1O[C@H](COP(=O)([O-])OP(=O)([O-])OP(=O)([O-])[O-])[C@@H](O)[C@H]1O
- H2O [water]: CHEBI:15377; formula H2O, charge 0; SMILES O
Right side:
- L-methionine [L-methionine zwitterion] (inside): CHEBI:57844; formula C5H11NO2S, charge 0; SMILES CSCC[C@H]([NH3+])C(=O)[O-]
- ADP [ADP(3−)]: CHEBI:456216; formula C10H12N5O10P2, charge -3; SMILES Nc1ncnc2c1ncn2[C@@H]1O[C@H](COP(=O)([O-])OP(=O)([O-])[O-])[C@@H](O)[C@H]1O
- phosphate [hydrogenphosphate]: CHEBI:43474; formula HO4P, charge -2; SMILES O=P([O-])([O-])O
- H(+) [hydron]: CHEBI:15378; formula H, charge 1; SMILES [H+]
Reaction SMILES (left to right): CSCC[C@H]([NH3+])C(=O)[O-].NC1=NC=NC2=C1N=CN2[C@@H]1O[C@H](COP(=O)([O-])OP(=O)([O-])OP(=O)([O-])[O-])[C@@H](O)[C@H]1O.[H]O[H]>>CSCC[C@H]([NH3+])C(=O)[O-].NC1=NC=NC2=C1N=CN2[C@@H]1O[C@H](COP(=O)([O-])OP(=O)([O-])[O-])[C@@H](O)[C@H]1O.O=P([O-])([O-])O.[H+]
Status: approved, transport across a membrane, chemically balanced.
Cross-references: EcoCyc RXN0-4522; MetaCyc RXN0-4522
Specific form of: methionine(out) + ATP + H2O = methionine(in) + ADP + phosphate + H(+) (RHEA:32827)

Enzymes curated in Swiss-Prot (260 proteins, 197 organisms):
- Bacillus subtilis (strain 168): metN, Methionine import ATP-binding protein MetN (O32169; experimental; PMID:14990259)
- Escherichia coli (strain K12): metN, Methionine import ATP-binding protein MetN (P30750; experimental; PMID:12819857)
- Acinetobacter baylyi (strain ATCC 33305 / BD413 / ADP1): metN2, Methionine import ATP-binding protein MetN 2 (Q6F9P2; by sequence model); metN1, Methionine import ATP-binding protein MetN 1 (Q6FAN3; by sequence model)
- Agrobacterium fabrum (strain C58 / ATCC 33970) (Agrobacterium tumefaciens (strain C58)): metN, Methionine import ATP-binding protein MetN (Q8U7G2; by sequence model)
- Albidiferax ferrireducens (strain ATCC BAA-621 / DSM 15236 / T118) (Rhodoferax ferrireducens): metN, Methionine import ATP-binding protein MetN (Q21XK2; by sequence model)
- Aliivibrio fischeri (strain ATCC 700601 / ES114) (Vibrio fischeri): metN, Methionine import ATP-binding protein MetN (Q5E715; by sequence model)
- Bacillus anthracis: metN1, Methionine import ATP-binding protein MetN 1 (Q81VM2; by sequence model); metN3, Methionine import ATP-binding protein MetN 3 (Q81XL3; by sequence model); metN2, Methionine import ATP-binding protein MetN 2 (Q81ZF5; by sequence model)
- Bacillus cereus (strain ATCC 10987 / NRS 248): metN3, Methionine import ATP-binding protein MetN 3 (Q72Y96; by sequence model); metN2, Methionine import ATP-binding protein MetN 2 (Q73EL7; by sequence model); metN1, Methionine import ATP-binding protein MetN 1 (Q73F11; by sequence model)
- Bacillus cereus (strain ATCC 14579 / DSM 31 / CCUG 7414 / JCM 2152 / NBRC 15305 / NCIMB 9373 / NCTC 2599 / NRRL B-3711): metN3, Methionine import ATP-binding protein MetN 3 (Q815Y7; by sequence model); metN2, Methionine import ATP-binding protein MetN 2 (Q81IN8; by sequence model); metN1, Methionine import ATP-binding protein MetN 1 (Q81IZ6; by sequence model)
- Bacillus cereus (strain ZK / E33L): metN3, Methionine import ATP-binding protein MetN 3 (Q631Y4; by sequence model); metN2, Methionine import ATP-binding protein MetN 2 (Q63GR8; by sequence model); metN1, Methionine import ATP-binding protein MetN 1 (Q63H29; by sequence model)
- Bacillus licheniformis (strain ATCC 14580 / DSM 13 / JCM 2505 / CCUG 7422 / NBRC 12200 / NCIMB 9375 / NCTC 10341 / NRRL NRS-1264 / Gibson 46): metN2, Methionine import ATP-binding protein MetN 2 (Q65F80; by sequence model); metN1, Methionine import ATP-binding protein MetN 1 (Q65M34; by sequence model)
- Bacillus thuringiensis subsp. konkukian (strain 97-27): metN2, Methionine import ATP-binding protein MetN 2 (Q6HBS0; by sequence model); metN1, Methionine import ATP-binding protein MetN 1 (Q6HP89; by sequence model)
- Bartonella henselae (strain ATCC 49882 / DSM 28221 / CCUG 30454 / Houston 1) (Rochalimaea henselae): metN, Methionine import ATP-binding protein MetN (Q6G2E2; by sequence model)
- Bifidobacterium longum (strain NCC 2705): metN, Methionine import ATP-binding protein MetN (Q8G5P8; by sequence model)
- Bordetella avium (strain 197N): metN, Methionine import ATP-binding protein MetN (Q2KVK2; by sequence model)
- Bordetella bronchiseptica (strain ATCC BAA-588 / NCTC 13252 / RB50) (Alcaligenes bronchisepticus): metN, Methionine import ATP-binding protein MetN (Q7WFU9; by sequence model)
- Bordetella parapertussis (strain 12822 / ATCC BAA-587 / NCTC 13253): metN, Methionine import ATP-binding protein MetN (Q7W4E1; by sequence model)
- Bordetella pertussis (strain Tohama I / ATCC BAA-589 / NCTC 13251): metN, Methionine import ATP-binding protein MetN (Q7VV72; by sequence model)
- Bradyrhizobium diazoefficiens (strain JCM 10833 / BCRC 13528 / IAM 13628 / NBRC 14792 / USDA 110): metN, Methionine import ATP-binding protein MetN (Q89LP2; by sequence model)
- Brucella abortus (strain 2308): metN, Methionine import ATP-binding protein MetN (Q2YIV5; by sequence model)
- Brucella abortus biovar 1 (strain 9-941): metN, Methionine import ATP-binding protein MetN (Q579H8; by sequence model)
- Brucella melitensis biotype 1 (strain ATCC 23456 / CCUG 17765 / NCTC 10094 / 16M): metN, Methionine import ATP-binding protein MetN (Q8YD40; by sequence model)
- Brucella suis biovar 1 (strain 1330): metN, Methionine import ATP-binding protein MetN (Q8FV85; by sequence model)
- Burkholderia ambifaria (strain ATCC BAA-244 / DSM 16087 / CCUG 44356 / LMG 19182 / AMMD) (Burkholderia cepacia (strain AMMD)): metN2, Methionine import ATP-binding protein MetN 2 (Q0B6I6; by sequence model); metN1, Methionine import ATP-binding protein MetN 1 (Q0BH79; by sequence model)
- Burkholderia cenocepacia (strain HI2424): metN2, Methionine import ATP-binding protein MetN 2 (A0B344; by sequence model); metN1, Methionine import ATP-binding protein MetN 1 (A0K5N5; by sequence model)
- Burkholderia lata (strain ATCC 17760 / DSM 23089 / LMG 22485 / NCIMB 9086 / R18194 / 383): metN2, Methionine import ATP-binding protein MetN 2 (Q39AT4; by sequence model); metN1, Methionine import ATP-binding protein MetN 1 (Q39IE7; by sequence model)
- Burkholderia mallei (strain ATCC 23344): metN2, Methionine import ATP-binding protein MetN 2 (Q62B84; by sequence model); metN1, Methionine import ATP-binding protein MetN 1 (Q62M41; by sequence model)
- Burkholderia orbicola (strain AU 1054): metN2, Methionine import ATP-binding protein MetN 2 (Q1BR30; by sequence model); metN1, Methionine import ATP-binding protein MetN 1 (Q1BY14; by sequence model)
- Burkholderia pseudomallei (strain 1710b): metN2, Methionine import ATP-binding protein MetN 2 (Q3JHC9; by sequence model); metN1, Methionine import ATP-binding protein MetN 1 (Q3JPZ4; by sequence model)
- Burkholderia pseudomallei (strain K96243): metN2, Methionine import ATP-binding protein MetN 2 (Q63NI4; by sequence model); metN1, Methionine import ATP-binding protein MetN 1 (Q63S19; by sequence model)
- Burkholderia thailandensis (strain ATCC 700388 / DSM 13276 / CCUG 48851 / CIP 106301 / E264): metN, Methionine import ATP-binding protein MetN (Q2SY12; by sequence model)
- Campylobacter jejuni (strain RM1221): metN, Methionine import ATP-binding protein MetN (Q5HV18; by sequence model)
- Campylobacter jejuni subsp. jejuni serotype O:2 (strain ATCC 700819 / NCTC 11168): metN, Methionine import ATP-binding protein MetN (Q0PAB6; by sequence model)
- Carboxydothermus hydrogenoformans (strain ATCC BAA-161 / DSM 6008 / Z-2901): metN, Methionine import ATP-binding protein MetN (Q3A9G5; by sequence model)
- Caulobacter vibrioides (strain ATCC 19089 / CIP 103742 / CB 15) (Caulobacter crescentus): metN, Methionine import ATP-binding protein MetN (Q9A502; by sequence model)
- Cereibacter sphaeroides (strain ATCC 17023 / DSM 158 / JCM 6121 / CCUG 31486 / LMG 2827 / NBRC 12203 / NCIMB 8253 / ATH 2.4.1.) (Rhodobacter sphaeroides): metN, Methionine import ATP-binding protein MetN (Q3J1N0; by sequence model)
- Chlamydia abortus (strain DSM 27085 / S26/3) (Chlamydophila abortus): metN, Methionine import ATP-binding protein MetN (Q5L5Z1; by sequence model)
- Chlamydia caviae (strain ATCC VR-813 / DSM 19441 / 03DC25 / GPIC) (Chlamydophila caviae): metN, Methionine import ATP-binding protein MetN (Q823C4; by sequence model)
- Chlamydia felis (strain Fe/C-56) (Chlamydophila felis): metN, Methionine import ATP-binding protein MetN (Q254K9; by sequence model)
- Chlamydia pneumoniae (Chlamydophila pneumoniae): metN, Methionine import ATP-binding protein MetN (Q9Z8Q8; by sequence model)
- Chromohalobacter israelensis (strain ATCC BAA-138 / DSM 3043 / CIP 106854 / NCIMB 13768 / 1H11) (Chromohalobacter salexigens): metN, Methionine import ATP-binding protein MetN (Q1QVQ7; by sequence model)
- Clostridioides difficile (strain 630) (Peptoclostridium difficile): metN, Methionine import ATP-binding protein MetN (Q18C09; by sequence model)
- Clostridium acetobutylicum (strain ATCC 824 / DSM 792 / JCM 1419 / IAM 19013 / LMG 5710 / NBRC 13948 / NRRL B-527 / VKM B-1787 / 2291 / W): metN, Methionine import ATP-binding protein MetN (Q97KD5; by sequence model)
- Clostridium tetani (strain Massachusetts / E88): metN, Methionine import ATP-binding protein MetN (Q895C4; by sequence model)
- Corynebacterium diphtheriae (strain ATCC 700971 / NCTC 13129 / Biotype gravis): metN, Methionine import ATP-binding protein MetN (Q6NJ07; by sequence model)
- Corynebacterium efficiens (strain DSM 44549 / YS-314 / AJ 12310 / JCM 11189 / NBRC 100395): metN, Methionine import ATP-binding protein MetN (Q8FRX8; by sequence model)
- Corynebacterium glutamicum (strain ATCC 13032 / DSM 20300 / JCM 1318 / BCRC 11384 / CCUG 27702 / LMG 3730 / NBRC 12168 / NCIMB 10025 / NRRL B-2784 / 534): metN, Methionine import ATP-binding protein MetN (Q8NSN2; by sequence model)
- Corynebacterium jeikeium (strain K411): metN, Methionine import ATP-binding protein MetN (Q4JTG9; by sequence model)
- Coxiella burnetii (strain RSA 493 / Nine Mile phase I): metN, Methionine import ATP-binding protein MetN (Q83F44; by sequence model)
- Cupriavidus metallidurans (strain ATCC 43123 / DSM 2839 / NBRC 102507 / CH34) (Ralstonia metallidurans): metN, Methionine import ATP-binding protein MetN (Q1LQF6; by sequence model)
- Cupriavidus necator (strain ATCC 17699 / DSM 428 / KCTC 22496 / NCIMB 10442 / H16 / Stanier 337) (Ralstonia eutropha): metN, Methionine import ATP-binding protein MetN (Q0KDG3; by sequence model)
- Cupriavidus pinatubonensis (strain JMP 134 / LMG 1197) (Cupriavidus necator (strain JMP 134)): metN, Methionine import ATP-binding protein MetN (Q46Y69; by sequence model)
- Cutibacterium acnes (strain DSM 16379 / KPA171202) (Propionibacterium acnes): metN, Methionine import ATP-binding protein MetN (Q6A6X6; by sequence model)
- Desulfitobacterium hafniense (strain Y51): metN, Methionine import ATP-binding protein MetN (Q24QI5; by sequence model)
- Enterococcus faecalis (strain ATCC 700802 / V583): metN2, Methionine import ATP-binding protein MetN 2 (Q831K6; by sequence model); metN1, Methionine import ATP-binding protein MetN 1 (Q832Y6; by sequence model)
- Erwinia pyrifoliae (strain DSM 12162 / Ep1/96): metN, Methionine import ATP-binding protein MetN (Q8GEH7; by sequence model)
- Escherichia coli (strain UTI89 / UPEC): metN, Methionine import ATP-binding protein MetN (Q1RFY9; by sequence model)
- Escherichia coli O157:H7: metN, Methionine import ATP-binding protein MetN (P63356; by sequence model)
- Escherichia coli O6:H1 (strain CFT073 / ATCC 700928 / UPEC): metN, Methionine import ATP-binding protein MetN (P63355; by sequence model)
- Escherichia coli O6:K15:H31 (strain 536 / UPEC): metN, Methionine import ATP-binding protein MetN (Q0TLD2; by sequence model)
- Francisella tularensis subsp. holarctica (strain LVS): metN, Methionine import ATP-binding protein MetN (Q2A3Z2; by sequence model)
- Francisella tularensis subsp. holarctica (strain OSU18): metN, Methionine import ATP-binding protein MetN (Q0BMC9; by sequence model)
- Francisella tularensis subsp. tularensis (strain FSC 198): metN, Methionine import ATP-binding protein MetN (Q14H97; by sequence model)
- Francisella tularensis subsp. tularensis (strain SCHU S4 / Schu 4): metN, Methionine import ATP-binding protein MetN (Q5NFU5; by sequence model)
- Fusobacterium nucleatum subsp. nucleatum (strain ATCC 25586 / DSM 15643 / BCRC 10681 / CIP 101130 / JCM 8532 / KCTC 2640 / LMG 13131 / VPI 4355): metN, Methionine import ATP-binding protein MetN (Q8RFN2; by sequence model)
- Geobacillus kaustophilus (strain HTA426): metN, Methionine import ATP-binding protein MetN (Q5KVK2; by sequence model)
- Haemophilus ducreyi (strain 35000HP / ATCC 700724): metN, Methionine import ATP-binding protein MetN (Q7VM95; by sequence model)
- Haemophilus influenzae (strain 86-028NP): metN, Methionine import ATP-binding protein MetN (Q4QMH4; by sequence model)
- Haemophilus influenzae (strain ATCC 51907 / DSM 11121 / KW20 / Rd): metN, Methionine import ATP-binding protein MetN (P44785; by sequence model)
- Halalkalibacterium halodurans (strain ATCC BAA-125 / DSM 18197 / FERM 7344 / JCM 9153 / C-125) (Bacillus halodurans): metN, Methionine import ATP-binding protein MetN (Q9K789; by sequence model)
- Helicobacter acinonychis (strain Sheeba): metN, Methionine import ATP-binding protein MetN (Q17VE0; by sequence model)
- Helicobacter hepaticus (strain ATCC 51449 / 3B1): metN, Methionine import ATP-binding protein MetN (Q7VI92; by sequence model)
- Helicobacter pylori (strain ATCC 700392 / 26695) (Campylobacter pylori): metN, Methionine import ATP-binding protein MetN (O26096; by sequence model)
- Helicobacter pylori (strain HPAG1): metN, Methionine import ATP-binding protein MetN (Q1CR30; by sequence model)
- Helicobacter pylori (strain J99 / ATCC 700824) (Campylobacter pylori J99): metN, Methionine import ATP-binding protein MetN (Q9ZJ34; by sequence model)
- Histophilus somni (strain 129Pt) (Haemophilus somnus): metN, Methionine import ATP-binding protein MetN (Q0I5E9; by sequence model)
- Lacticaseibacillus paracasei (strain ATCC 334 / BCRC 17002 / CCUG 31169 / CIP 107868 / KCTC 3260 / NRRL B-441) (Lactobacillus paracasei): metN, Methionine import ATP-binding protein MetN (Q03A07; by sequence model)
- Lactiplantibacillus plantarum (strain ATCC BAA-793 / NCIMB 8826 / WCFS1) (Lactobacillus plantarum): metN2, Methionine import ATP-binding protein MetN 2 (Q88UV2; by sequence model); metN1, Methionine import ATP-binding protein MetN 1 (Q88WA5; by sequence model)
- Lactobacillus acidophilus (strain ATCC 700396 / NCK56 / N2 / NCFM): metN, Methionine import ATP-binding protein MetN (Q5FKL2; by sequence model)
- Lactobacillus delbrueckii subsp. bulgaricus (strain ATCC 11842 / DSM 20081 / BCRC 10696 / JCM 1002 / NBRC 13953 / NCIMB 11778 / NCTC 12712 / WDCM 00102 / Lb 14): metN, Methionine import ATP-binding protein MetN (Q1GAN9; by sequence model)
- Lactobacillus delbrueckii subsp. bulgaricus (strain ATCC BAA-365 / Lb-18): metN, Methionine import ATP-binding protein MetN (Q04B25; by sequence model)
- Lactobacillus gasseri (strain ATCC 33323 / DSM 20243 / BCRC 14619 / CIP 102991 / JCM 1131 / KCTC 3163 / NCIMB 11718 / NCTC 13722 / AM63): metN, Methionine import ATP-binding protein MetN (Q043Y8; by sequence model)
- Lactobacillus johnsonii (strain CNCM I-12250 / La1 / NCC 533): metN, Methionine import ATP-binding protein MetN (Q74IV9; by sequence model)
- Lactococcus lactis subsp. cremoris (strain MG1363): metN, Methionine import ATP-binding protein MetN (P0CI33; by sequence model)
- Lactococcus lactis subsp. cremoris (strain NZ9000): metN, Methionine import ATP-binding protein MetN (D8KFN1; by sequence model)
- Lactococcus lactis subsp. cremoris (strain SK11): metN, Methionine import ATP-binding protein MetN (Q032A0; by sequence model)
- Lactococcus lactis subsp. lactis (strain IL1403) (Streptococcus lactis): metN, Methionine import ATP-binding protein MetN (Q9CIN4; by sequence model)
- Latilactobacillus sakei subsp. sakei (strain 23K) (Lactobacillus sakei subsp. sakei): metN, Methionine import ATP-binding protein MetN (Q38WL5; by sequence model)
- Legionella pneumophila (strain Lens): metN, Methionine import ATP-binding protein MetN (Q5WVL8; by sequence model)
- Legionella pneumophila (strain Paris): metN, Methionine import ATP-binding protein MetN (Q5X484; by sequence model)
- Legionella pneumophila subsp. pneumophila (strain Philadelphia 1 / ATCC 33152 / DSM 7513): metN, Methionine import ATP-binding protein MetN (Q5ZUG5; by sequence model)
- Leifsonia xyli subsp. xyli (strain CTCB07): metN, Methionine import ATP-binding protein MetN (Q6AE21; by sequence model)
- Leuconostoc mesenteroides subsp. mesenteroides (strain ATCC 8293 / DSM 20343 / BCRC 11652 / CCM 1803 / JCM 6124 / NCDO 523 / NBRC 100496 / NCIMB 8023 / NCTC 12954 / NRRL B-1118 / 37Y): metN, Methionine import ATP-binding protein MetN (Q03Z27; by sequence model)
- Levilactobacillus brevis (strain ATCC 367 / BCRC 12310 / CIP 105137 / JCM 1170 / LMG 11437 / NCIMB 947 / NCTC 947) (Lactobacillus brevis): metN, Methionine import ATP-binding protein MetN (Q03P57; by sequence model)
- Ligilactobacillus salivarius (strain UCC118) (Lactobacillus salivarius): metN, Methionine import ATP-binding protein MetN (Q1WVG9; by sequence model)
- Listeria innocua serovar 6a (strain ATCC BAA-680 / CLIP 11262): metN2, Methionine import ATP-binding protein MetN 2 (Q928L8; by sequence model); metN1, Methionine import ATP-binding protein MetN 1 (Q92EZ6; by sequence model)
- Listeria monocytogenes serotype 4b (strain F2365): metN2, Methionine import ATP-binding protein MetN 2 (Q71X09; by sequence model); metN1, Methionine import ATP-binding protein MetN 1 (Q724C0; by sequence model)
- Listeria monocytogenes serovar 1/2a (strain ATCC BAA-679 / EGD-e): metN2, Methionine import ATP-binding protein MetN 2 (Q8Y4L8; by sequence model); metN1, Methionine import ATP-binding protein MetN 1 (Q8YA75; by sequence model)
- Mannheimia succiniciproducens (strain KCTC 0769BP / MBEL55E): metN, Methionine import ATP-binding protein MetN (Q65VG9; by sequence model)
- Mesorhizobium japonicum (strain LMG 29417 / CECT 9101 / MAFF 303099) (Mesorhizobium loti (strain MAFF 303099)): metN, Methionine import ATP-binding protein MetN (Q98DA2; by sequence model)
- Mycobacterium sp. (strain MCS): metN, Methionine import ATP-binding protein MetN (Q1B677; by sequence model)
- Myxococcus xanthus (strain DK1622): metN, Methionine import ATP-binding protein MetN (Q1DDP4; by sequence model)
- Nocardia farcinica (strain IFM 10152): metN, Methionine import ATP-binding protein MetN (Q5YRD1; by sequence model)
- Oceanobacillus iheyensis (strain DSM 14371 / CIP 107618 / JCM 11309 / KCTC 3954 / HTE831): metN4, Methionine import ATP-binding protein MetN 4 (Q8ELA5; by sequence model); metN3, Methionine import ATP-binding protein MetN 3 (Q8ELQ6; by sequence model); metN2, Methionine import ATP-binding protein MetN 2 (Q8ENU2; by sequence model); metN1, Methionine import ATP-binding protein MetN 1 (Q8EPK1; by sequence model)
- Oenococcus oeni (strain ATCC BAA-331 / PSU-1): metN2, Methionine import ATP-binding protein MetN 2 (Q04DA7; by sequence model); metN1, Methionine import ATP-binding protein MetN 1 (Q04F14; by sequence model)
- Paraburkholderia xenovorans (strain LB400): metN2, Methionine import ATP-binding protein MetN 2 (Q13LD8; by sequence model); metN1, Methionine import ATP-binding protein MetN 1 (Q13VD7; by sequence model)
- Pasteurella multocida (strain Pm70): metN, Methionine import ATP-binding protein MetN (Q9CK97; by sequence model)
- Pectobacterium atrosepticum (strain SCRI 1043 / ATCC BAA-672) (Erwinia carotovora subsp. atroseptica): metN3, Methionine import ATP-binding protein MetN 3 (Q6D1C4; by sequence model); metN2, Methionine import ATP-binding protein MetN 2 (Q6D3Q6; by sequence model); metN1, Methionine import ATP-binding protein MetN 1 (Q6D5H7; by sequence model)
- Photobacterium profundum (strain SS9): metN, Methionine import ATP-binding protein MetN (Q6LN52; by sequence model)
- Photorhabdus laumondii subsp. laumondii (strain DSM 15139 / CIP 105565 / TT01) (Photorhabdus luminescens subsp. laumondii): metN, Methionine import ATP-binding protein MetN (Q7N8M2; by sequence model)
- Polaromonas sp. (strain JS666 / ATCC BAA-500): metN, Methionine import ATP-binding protein MetN (Q12B04; by sequence model)
- Protochlamydia amoebophila (strain UWE25): metN, Methionine import ATP-binding protein MetN (Q6ME20; by sequence model)
- Pseudomonas aeruginosa (strain ATCC 15692 / DSM 22644 / CIP 104116 / JCM 14847 / LMG 12228 / 1C / PRS 101 / PAO1): metN2, Methionine import ATP-binding protein MetN 2 (Q9HT70; by sequence model); metN1, Methionine import ATP-binding protein MetN 1 (Q9I1C8; by sequence model)
- Pseudomonas aeruginosa (strain UCBPP-PA14): metN2, Methionine import ATP-binding protein MetN 2 (Q02DK6; by sequence model); metN1, Methionine import ATP-binding protein MetN 1 (Q02ME3; by sequence model)
- Pseudomonas entomophila (strain DSM 28517 / CCUG 61470 / CECT 7985 / L48): metN1, Methionine import ATP-binding protein MetN 1 (Q1IGN4; by sequence model); metN2, Methionine import ATP-binding protein MetN 2 (Q1IGZ0; by sequence model)
- Pseudomonas fluorescens (strain ATCC BAA-477 / NRRL B-23932 / Pf-5): metN3, Methionine import ATP-binding protein MetN 3 (Q4KBU0; by sequence model); metN2, Methionine import ATP-binding protein MetN 2 (Q4KK46; by sequence model); metN1, Methionine import ATP-binding protein MetN 1 (Q4KKK8; by sequence model)
- Pseudomonas fluorescens (strain Pf0-1): metN2, Methionine import ATP-binding protein MetN 2 (Q3KJS6; by sequence model); metN1, Methionine import ATP-binding protein MetN 1 (Q3KK97; by sequence model)
- Pseudomonas putida (strain ATCC 47054 / DSM 6125 / CFBP 8728 / NCIMB 11950 / KT2440): metN2, Methionine import ATP-binding protein MetN 2 (Q88RB3; by sequence model); metN1, Methionine import ATP-binding protein MetN 1 (Q88RL5; by sequence model)
- Pseudomonas savastanoi pv. phaseolicola (strain 1448A / Race 6) (Pseudomonas syringae pv. phaseolicola (strain 1448A / Race 6)): metN2, Methionine import ATP-binding protein MetN 2 (Q48PN3; by sequence model); metN1, Methionine import ATP-binding protein MetN 1 (Q48PU6; by sequence model)
- Pseudomonas syringae pv. syringae (strain B728a): metN2, Methionine import ATP-binding protein MetN 2 (Q4ZZK0; by sequence model); metN1, Methionine import ATP-binding protein MetN 1 (Q4ZZR8; by sequence model)
- Pseudomonas syringae pv. tomato (strain ATCC BAA-871 / DC3000): metN2, Methionine import ATP-binding protein MetN 2 (Q87UN4; by sequence model); metN1, Methionine import ATP-binding protein MetN 1 (Q87UV4; by sequence model)
- Ralstonia nicotianae (strain ATCC BAA-1114 / GMI1000) (Ralstonia solanacearum): metN, Methionine import ATP-binding protein MetN (Q8Y0X3; by sequence model)
- Rhizobium etli (strain ATCC 51251 / DSM 11541 / JCM 21823 / NBRC 15573 / CFN 42): metN, Methionine import ATP-binding protein MetN (Q2K284; by sequence model)
- Rhizobium johnstonii (strain DSM 114642 / LMG 32736 / 3841) (Rhizobium leguminosarum bv. viciae): metN, Methionine import ATP-binding protein MetN (Q1M8E0; by sequence model)
- Rhizobium meliloti (strain 1021) (Ensifer meliloti) (Sinorhizobium meliloti): metN, Methionine import ATP-binding protein MetN (Q92LX3; by sequence model)
- Rhodococcus jostii (strain RHA1): metN2, Methionine import ATP-binding protein MetN 2 (Q0SFW6; by sequence model); metN1, Methionine import ATP-binding protein MetN 1 (Q0SFY5; by sequence model)
- Rhodopseudomonas palustris (strain ATCC BAA-98 / CGA009): metN2, Methionine import ATP-binding protein MetN 2 (Q6N798; by sequence model); metN1, Methionine import ATP-binding protein MetN 1 (Q6N9W0; by sequence model)
- Rhodopseudomonas palustris (strain BisA53): metN, Methionine import ATP-binding protein MetN (Q07LR5; by sequence model)
- Rhodopseudomonas palustris (strain BisB18): metN, Methionine import ATP-binding protein MetN (Q21BU8; by sequence model)
- Rhodopseudomonas palustris (strain BisB5): metN, Methionine import ATP-binding protein MetN (Q134N9; by sequence model)
- Rhodospirillum rubrum (strain ATCC 11170 / ATH 1.1.1 / DSM 467 / LMG 4362 / NCIMB 8255 / S1): metN, Methionine import ATP-binding protein MetN (Q2RWA3; by sequence model)
- Salmonella choleraesuis (strain SC-B67): metN2, Methionine import ATP-binding protein MetN 2 (Q57S53; by sequence model); metN1, Methionine import ATP-binding protein MetN 1 (Q57T09; by sequence model)
- Salmonella enteritidis: metN, Methionine import ATP-binding protein MetN (Q9S4Z0; by sequence model)
- Salmonella paratyphi A (strain ATCC 9150 / SARB42): metN2, Methionine import ATP-binding protein MetN 2 (Q5PCG9; by sequence model); metN1, Methionine import ATP-binding protein MetN 1 (Q5PID0; by sequence model)
- Salmonella typhi: metN2, Methionine import ATP-binding protein MetN 2 (Q8Z8R5; by sequence model); metN1, Methionine import ATP-binding protein MetN 1 (Q8Z990; by sequence model)
- Salmonella typhimurium (strain LT2 / SGSC1412 / ATCC 700720): metN2, Methionine import ATP-binding protein MetN 2 (Q8ZR89; by sequence model); metN1, Methionine import ATP-binding protein MetN 1 (Q8ZRM9; by sequence model)
- Shigella boydii serotype 4 (strain Sb227): metN, Methionine import ATP-binding protein MetN (Q325U1; by sequence model)
- Shigella dysenteriae serotype 1 (strain Sd197): metN, Methionine import ATP-binding protein MetN (Q32JQ8; by sequence model)
- Shigella flexneri: metN, Methionine import ATP-binding protein MetN (Q83MC5; by sequence model)
- Shigella flexneri serotype 5b (strain 8401): metN, Methionine import ATP-binding protein MetN (Q0T810; by sequence model)
- Shigella sonnei (strain Ss046): metN, Methionine import ATP-binding protein MetN (Q3Z5F8; by sequence model)
- Shouchella clausii (strain KSM-K16) (Alkalihalobacillus clausii): metN3, Methionine import ATP-binding protein MetN 3 (Q5WDP1; by sequence model); metN2, Methionine import ATP-binding protein MetN 2 (Q5WJP0; by sequence model); metN1, Methionine import ATP-binding protein MetN 1 (Q5WKL3; by sequence model)
- Sodalis glossinidius (strain morsitans): metN, Methionine import ATP-binding protein MetN (Q2NRN5; by sequence model)
- Staphylococcus aureus (strain COL): metN2, Methionine import ATP-binding protein MetN 2 (Q5HHK4; by sequence model); metN1, Methionine import ATP-binding protein MetN 1 (Q5HIL5; by sequence model)
- Staphylococcus aureus (strain MRSA252): metN2, Methionine import ATP-binding protein MetN 2 (Q6GIH9; by sequence model); metN1, Methionine import ATP-binding protein MetN 1 (Q6GJL2; by sequence model)
- Staphylococcus aureus (strain MSSA476): metN2, Methionine import ATP-binding protein MetN 2 (Q6GB18; by sequence model); metN1, Methionine import ATP-binding protein MetN 1 (Q6GC27; by sequence model)
- Staphylococcus aureus (strain MW2): metN2, Methionine import ATP-binding protein MetN 2 (Q8NXH5; by sequence model); metN1, Methionine import ATP-binding protein MetN 1 (Q8NY21; by sequence model)
- Staphylococcus aureus (strain Mu50 / ATCC 700699): metN2, Methionine import ATP-binding protein MetN 2 (Q99VG8; by sequence model); metN1, Methionine import ATP-binding protein MetN 1 (Q99WE1; by sequence model)
- Staphylococcus aureus (strain N315): metN2, Methionine import ATP-binding protein MetN 2 (Q7A6M2; by sequence model); metN1, Methionine import ATP-binding protein MetN 1 (Q7A7E3; by sequence model)
- Staphylococcus aureus (strain NCTC 8325 / PS 47): metN2, Methionine import ATP-binding protein MetN 2 (Q2FZZ2; by sequence model); metN1, Methionine import ATP-binding protein MetN 1 (Q2G0V2; by sequence model)
- Staphylococcus aureus (strain USA300): metN2, Methionine import ATP-binding protein MetN 2 (Q2FII2; by sequence model); metN1, Methionine import ATP-binding protein MetN 1 (Q2FJI0; by sequence model)
- Staphylococcus aureus (strain bovine RF122 / ET3-1): metN1, Methionine import ATP-binding protein MetN 1 (Q2YVT7; by sequence model); metN2, Methionine import ATP-binding protein MetN 2 (Q2YWP2; by sequence model)
- Staphylococcus epidermidis (strain ATCC 12228 / FDA PCI 1200): metN2, Methionine import ATP-binding protein MetN 2 (Q8CQS7; by sequence model); metN1, Methionine import ATP-binding protein MetN 1 (Q8CTB2; by sequence model)
- Staphylococcus epidermidis (strain ATCC 35984 / DSM 28319 / BCRC 17069 / CCUG 31568 / BM 3577 / RP62A): metN2, Methionine import ATP-binding protein MetN 2 (Q5HQQ9; by sequence model); metN1, Methionine import ATP-binding protein MetN 1 (Q5HRU5; by sequence model)
- Staphylococcus haemolyticus (strain JCSC1435): metN, Methionine import ATP-binding protein MetN (Q4L4R9; by sequence model)
- Staphylococcus saprophyticus subsp. saprophyticus (strain ATCC 15305 / DSM 20229 / NCIMB 8711 / NCTC 7292 / S-41): metN, Methionine import ATP-binding protein MetN (Q49W48; by sequence model)
- Streptococcus agalactiae serotype III (strain NEM316): metN, Methionine import ATP-binding protein MetN (Q8E3S0; by sequence model)
- Streptococcus agalactiae serotype Ia (strain ATCC 27591 / A909 / CDC SS700): metN, Methionine import ATP-binding protein MetN (Q3JZP8; by sequence model)
- Streptococcus agalactiae serotype V (strain ATCC BAA-611 / 2603 V/R): metN, Methionine import ATP-binding protein MetN (Q8DY54; by sequence model)
- Streptococcus mutans serotype c (strain ATCC 700610 / UA159): metN, Methionine import ATP-binding protein MetN (Q93DA2; by sequence model)
- Streptococcus pneumoniae (strain ATCC BAA-255 / R6): metN, Methionine import ATP-binding protein MetN (Q8DRF9; by sequence model)
- Streptococcus pneumoniae serotype 4 (strain ATCC BAA-334 / TIGR4): metN, Methionine import ATP-binding protein MetN (Q97T09; by sequence model)
- Streptococcus pyogenes serotype M1: metN, Methionine import ATP-binding protein MetN (Q9A1E3; by sequence model)
- Streptococcus pyogenes serotype M12 (strain MGAS2096): metN, Methionine import ATP-binding protein MetN (Q1JDG6; by sequence model)
- Streptococcus pyogenes serotype M12 (strain MGAS9429): metN, Methionine import ATP-binding protein MetN (Q1JNE0; by sequence model)
- Streptococcus pyogenes serotype M18 (strain MGAS8232): metN, Methionine import ATP-binding protein MetN (Q8P2K6; by sequence model)
- Streptococcus pyogenes serotype M2 (strain MGAS10270): metN, Methionine import ATP-binding protein MetN (Q1JII9; by sequence model)
- Streptococcus pyogenes serotype M28 (strain MGAS6180): metN, Methionine import ATP-binding protein MetN (Q48V78; by sequence model)
- Streptococcus pyogenes serotype M3 (strain ATCC BAA-595 / MGAS315): metN, Methionine import ATP-binding protein MetN (P0CZ30; by sequence model)
- Streptococcus pyogenes serotype M3 (strain SSI-1): metN, Methionine import ATP-binding protein MetN (P0CZ31; by sequence model)
- Streptococcus pyogenes serotype M4 (strain MGAS10750): metN, Methionine import ATP-binding protein MetN (Q1J8E4; by sequence model)
- Streptococcus pyogenes serotype M6 (strain ATCC BAA-946 / MGAS10394): metN, Methionine import ATP-binding protein MetN (Q5XDS8; by sequence model)
- Streptococcus thermophilus (strain ATCC BAA-250 / LMG 18311): metN, Methionine import ATP-binding protein MetN (Q5M5Z2; by sequence model)
- Streptococcus thermophilus (strain CNRZ 1066): metN, Methionine import ATP-binding protein MetN (Q5M1F6; by sequence model)
- Streptomyces avermitilis (strain ATCC 31267 / DSM 46492 / JCM 5070 / NBRC 14893 / NCIMB 12804 / NRRL 8165 / MA-4680): metN, Methionine import ATP-binding protein MetN (Q827Y0; by sequence model)
- Streptomyces coelicolor (strain ATCC BAA-471 / A3(2) / M145): metN, Methionine import ATP-binding protein MetN (Q9L1C3; by sequence model)
- Streptomyces griseus: metN, Methionine import ATP-binding protein MetN (Q53I83; by sequence model)
- Symbiobacterium thermophilum (strain DSM 24528 / JCM 14929 / IAM 14863 / T): metN, Methionine import ATP-binding protein MetN (Q67SV5; by sequence model)
- Syntrophomonas wolfei subsp. wolfei (strain DSM 2245B / Goettingen): metN, Methionine import ATP-binding protein MetN (Q0AU85; by sequence model)
- Thermobifida fusca (strain YX): metN, Methionine import ATP-binding protein MetN (Q47RE8; by sequence model)
- Vibrio cholerae serotype O1 (strain ATCC 39315 / El Tor Inaba N16961): metN, Methionine import ATP-binding protein MetN (Q9KTJ5; by sequence model)
- Vibrio parahaemolyticus serotype O3:K6 (strain RIMD 2210633): metN, Methionine import ATP-binding protein MetN (Q87RS1; by sequence model)
- Vibrio vulnificus (strain CMCP6): metN, Methionine import ATP-binding protein MetN (Q8DFC3; by sequence model)
- Vibrio vulnificus (strain YJ016): metN, Methionine import ATP-binding protein MetN (Q7MN25; by sequence model)
- Wolinella succinogenes (strain ATCC 29543 / DSM 1740 / CCUG 13145 / JCM 31913 / LMG 7466 / NCTC 11488 / FDC 602W) (Vibrio succinogenes): metN, Methionine import ATP-binding protein MetN (Q7M816; by sequence model)
- Xanthomonas campestris pv. campestris (strain 8004): metN, Methionine import ATP-binding protein MetN (Q4UQD2; by sequence model)
- Xanthomonas campestris pv. campestris (strain ATCC 33913 / DSM 3586 / NCPPB 528 / LMG 568 / P 25): metN, Methionine import ATP-binding protein MetN (Q8P4S7; by sequence model)
- Xanthomonas citri pv. citri (strain 306): metN, Methionine import ATP-binding protein MetN (Q8PGE8; by sequence model)
- Xanthomonas euvesicatoria pv. vesicatoria (strain 85-10) (Xanthomonas campestris pv. vesicatoria): metN, Methionine import ATP-binding protein MetN (Q3BNZ3; by sequence model)
- Xanthomonas oryzae pv. oryzae (strain KACC10331 / KXO85): metN, Methionine import ATP-binding protein MetN (Q5H503; by sequence model)
- Xanthomonas oryzae pv. oryzae (strain MAFF 311018): metN, Methionine import ATP-binding protein MetN (Q2P7S3; by sequence model)
- Xylella fastidiosa (strain 9a5c): metN, Methionine import ATP-binding protein MetN (Q9PF03; by sequence model)
- Xylella fastidiosa (strain Temecula1 / ATCC 700964): metN, Methionine import ATP-binding protein MetN (Q87AL9; by sequence model)
- Yersinia pestis: metN2, Methionine import ATP-binding protein MetN 2 (Q7CHF8; by sequence model); metN1, Methionine import ATP-binding protein MetN 1 (Q8ZH38; by sequence model)
- Yersinia pestis bv. Antiqua (strain Antiqua): metN2, Methionine import ATP-binding protein MetN 2 (Q1C970; by sequence model); metN1, Methionine import ATP-binding protein MetN 1 (Q1CAK4; by sequence model)
- Yersinia pestis bv. Antiqua (strain Nepal516): metN2, Methionine import ATP-binding protein MetN 2 (Q1CFH7; by sequence model); metN1, Methionine import ATP-binding protein MetN 1 (Q1CG91; by sequence model)
- Yersinia pseudotuberculosis serotype I (strain IP32953): metN2, Methionine import ATP-binding protein MetN 2 (Q667L9; by sequence model); metN1, Methionine import ATP-binding protein MetN 1 (Q66CQ3; by sequence model)

Literature: PMID:12819857
